Synthesis pathways of reducing type II PKSs, using hedamycin and actinorhodin as examples
Molecular Basis for Polyketide Ketoreductase–Substrate Interactions. Shiji Zhao, et al. Int J Mol Sci. 2020 Oct;21(20):7562. PMC7588967, F1

Synthesis pathways of reducing type II PKSs, using hedamycin and actinorhodin as examples. (A) The synthesis pathway of actinorhodin, in which C9 reduction of the 16-carbon poly-β-ketone intermediate is catalyzed by ActKR. (B) The synthesis pathway of hedamycin, in which C9 reduction of the 24-carbon poly-β-ketone intermediate is catalyzed by HedKR. Abbreviations: ACP, acyl carrier protein; CLF, chain length factor; CoA, coenzyme A; KR, ketoreductase; KS, ketosynthase; PKS, polyketide synthase.
